Pathway: gluconeogenesis
Organism: Tropheryma whipplei (strain Twist) (Whipple's bacillus)

Class: Carbohydrate biosynthesis

Member: Triosephosphate isomerase, gene tpiA (TWT_302), UniProt Q83GI1, EC 5.3.1.1
  D-glyceraldehyde 3-phosphate = dihydroxyacetone phosphate [RHEA:18585]
  Location: Cytoplasm
  Function: Involved in the gluconeogenesis. Catalyzes stereospecifically the conversion of dihydroxyacetone phosphate (DHAP) to D-glyceraldehyde-3-phosphate (G3P).
  Evidence for the pathway: by sequence model
